Pathway figure: Terpene and terpenoids biosynthesis
Paper: Bacterial Semiochemicals and Transkingdom Interactions with Insects and Plants. Matteo Calcagnile, et al. Insects. 2019 Dec;10(12):441. PMC6955855, F5
Possible Homo sapiens genes, matched automatically to the figure's text: MVK, KLHL27, IDI1, IDI2

Caption: Terpene and terpenoids biosynthesis. The precursors for biosynthesis of terpenes and terpenoids (isopentyl-pyroP, IPP and dimethylallyl-piroP, DMAPP) are synthetized by two biosynthetic pathways: The mevalonate pathway (MVA, in red) and the methylerythritol phosphate pathway (MEP, in green). As shown in the the square with blue dotted line, MVA was found in eukaryotes and archaea, while MEP was found in bacteria or in eukaryotes equipped with plastid. Horizontal gene exchange has allowed the acquisition of MVA (for the bacteria) or MEP genes (for the eukaryotes). GPS (geranyl-pyroP synthase), FPS (farnesyl-pyroP synthase) and GGPS (geranylgeranyl-pyroP synthase) assemble IPP and DMAPP into linear long-chain precursors used by the biosynthetic enzymes to produce the terpenes-like ring. In the figure, the examples are reported (from precursor to ring cyclization), including monoterpene synthases, diterpene synthases, and sesquiterpene synthases. Abbreviations: MVA: AACT = acetoacetyl-CoA thiolase, HMGS = 3-hydroxy-3-methylglutaryl- CoA synthase, HMGR = 3-hydroxy-3-methylglutaryl- CoA reductase, MVK = mevalonate kinase, PMK = phosphomevalonate kinase, MDC = mevalonate- 5-decarboxylase. Abbreviation of MEP: DXS = 1-deoxy-d-xylulose-5-phosphate synthase, DXP = deoxy-d-xylulose-5-phosphate, DXR = 1-deoxy-d-xylulose-5-reductase; MEP = methyl-erythritol phosphate, CMS = MEP cytidylyltransferase, CDP-MEP = cytidylyl-MEP, MCS = ME-cPP synthase, ME-cPP = methyl-erythritol 2,4-cyclodiphosphate (ME-cPP), HDS = hydroxymethylbutenyl 4-diphosphate synthase, HMBPP = hydroxymethylbutenyl 4-diphosphate, IDS = IPP/DMAPP synthase, IDI1/IDI2 = IPP-DAMPP isomerase.
